Pathway figure: 1,3-Butadiene: a ubiquitous environmental mutagen and its associations with diseases
Paper: 1,3-Butadiene: a ubiquitous environmental mutagen and its associations with diseases. Wan-Qi Chen, et al. Genes Environ. 2022;44:3. PMC8744311, F1
Automatic matches of the figure's words to Mus musculus gene names (unchecked): bd, Mpo, ci, Hc1, oh, Dio1

Caption: The metabolic pathways of BD. The P450-mediated metabolism is an established pathway and the MPO-mediated one is a proposed pathway. (P450s, cytochrome P450 enzymes; ADH, alcohol dehydrogenase; MPO, myeloperoxidase; GSH, glutathione)
